Epb4: innate immunity interactions
Curated in InnateDB. Organism: Mus musculus.

- Tal1 interacts with Epb4 (physical association; Epb4 dna). chromatin immunoprecipitation assay, hematopoietic progenitor cell, hematopoietic cell line, PMID 19346495